# CDC23
Organism: Homo sapiens

Complexes listed under this subunit:
Anaphase-promoting complex: CDC16, CCDC27, ANAPC1, CDC23, ANAPC7, ANAPC5, ANAPC4, ANAPC2, ANAPC10 [Compleat; PMID 10318877]